Disease: Oblique facial cleft
KEGG disease H02202
Category: Congenital malformation

Oblique facial cleft is a rare and severe congenital facial malformation. It has shown that loss-of-function mutations in SPECC1L are pathogenic for this disease. SPECC1L encodes a cytoskeletal protein, and its deficiency results in defective cell adhesion and migration.

## Genes
* SPECC1L (sperm antigen with calponin homology and coiled-coil domains 1 like)

## Classification
* Human diseases in ICD-11 classification > 20 Developmental anomalies > Structural developmental anomalies primarily affecting one body system > Structural developmental anomalies of the face, mouth or teeth > LA51  Facial clefts

## Cross-references
* ICD-11: LA51
* MeSH: C537736
* OMIM: 600251

## References
* Saadi I et al. Deficiency of the cytoskeletal protein SPECC1L leads to oblique facial clefting. Am J Hum Genet 89:44-55 (2011) doi:10.1016/j.ajhg.2011.05.023
* Gfrerer L et al. Functional analysis of SPECC1L in craniofacial development and oblique facial cleft pathogenesis. Plast Reconstr Surg 134:748-59 (2014) doi:10.1097/PRS.0000000000000517
